The Self-assembled I-Quartet (HCx) Artificial Water Channel (HCx-AWC) Family (TC 1.D.261)

Transporter Classification Database family. Class 1: Channels/Pores; subclass 1.D: Non-Ribosomally Synthesized Channels.

The Self-assembled I-Quartet (HCx) Artificial Water Channel (HCx-AWC) Family Artificial water channels (AWCs) have been extensively explored to mimic natural proteins, which effectively transport water while blocking ion transport. As one of the first AWCs, self-assembled I-quartets (HCx) have showcased high water-permselectivity that can be enhanced by improving their distribution and stability within membranes. The use of long alkyl chains (n>8) is constrained by their low solubility and aggregation. Su et al. 2024 considered cycloalkyl moieties, considered for their increase in solubility favoring enhanced partition and/ for their self-assembly behavior resulting in the formation of effective stable water-channels with increased water permeability in bilayer membranes. This class of cycloalkyl-ureido-ethyl-imidazole amphiphilic (CxUH) channel can serve as a new reference for the effective design of self-assembled artificial water channels. They may give rise to applications in desalination and in water treatments (Su et al. 2024).